ARO80 (SGD:S000002829)
GO-CAM causal activity model. Organism: Saccharomyces cerevisiae S288C.

Annotated activities:
- ARO80 has DNA-binding transcription factor activity, RNA polymerase II-specific [direct assay: PMID 23651256]
- ARO80 acts in positive regulation of transcription by RNA polymerase II (input ARO10) [mutant phenotype: PMID 10207060]
- ARO80 acts in positive regulation of transcription by RNA polymerase II (input ARO9) [mutant phenotype: PMID 10207060]
- ARO80 acts in aromatic amino acid catabolic process [mutant phenotype: PMID 10207060]
- ARO80 has sequence-specific DNA binding [high throughput direct assay: PMID 19158363]
- ARO80 has zinc ion binding [automatically integrated combinatorial: PMID 30358795]
Other statements:
- ARO80 (located in nucleus) [high throughput direct assay: PMID 14562095]